Possible Homo sapiens genes, matched automatically to the figure's text: AHRR, AHR, ARNT, AR, SRC

Caption: The proposed pathway for constitutive AhR signaling and crosstalk with Src. (1) Binding of various exogenous and endogenous ligands to the cytoplasmic AhR or deletion of the ligand binding domain stimulates translocation to the nucleus where the AhR/ARNT heterodimer forms. The AhR-ARNT dimer binds to a cognate xenobiotic response element (XRE) to induce transcription of genes important in a wide range of biological processes. (2). AhR forms aprotein complex with Src and regulates Src activity by phosphorylating Src at Tyr416 and dephosphorylating Src at Tyr527. (3) Phosphorylation of AR protein by non-receptor tyrosine kinases Src.
Paper: Constitutive Aryl Hydrocarbon Receptor Signaling in Prostate Cancer Progression. Maryam Ghotbaddini, et al. J Cancer Treatment Diagn. 2018;2(5):11-16. PMC6641558, Figure 3:
Pathway figure: The proposed pathway for constitutive AhR signaling and crosstalk with Src
